MDK: pathway-derived functional interactions
Reactome functional interaction network. Organism: Homo sapiens.

MDK inhibits (-) [inhibition, same complex, shared input] ALK.
MDK is acted on by [catalysis, same complex, shared input] PTPRZ1.
MDK is acted on by [expression control] HIF1A, WT1, ZBTB7A.
MDK is functionally linked, without direction, to [same complex, shared input] GPC2, ITGA4, ITGA6, ITGB1, NOTCH2, SDC4.
MDK is functionally linked, without direction, to [shared input] PTN.